References for The Tmem72 (Tmem72) Family (TC 8.A.230)
======================================================

Ding, J., T. Matsumiya, Y. Miki, R. Hayakari, Y. Shiba, S. Kawaguchi, K. Seya, and T. Imaizumi. (2023). ER export signals mediate plasma membrane localization of transmembrane protein TMEM72. FEBS J. 290: 2636-2657.
Wrzesiński, T., M. Szelag, W.A. Cieślikowski, A. Ida, R. Giles, E. Zodro, J. Szumska, J. Poźniak, Z. Kwias, H.A. Bluyssen, and J. Wesoly. (2015). Expression of pre-selected TMEMs with predicted ER localization as potential classifiers of ccRCC tumors. BMC Cancer 15: 518.